Organism: Drosophila melanogaster

Receptors in cell-cell communication lists:
1. InR (Insulin-like receptor): listed by FlyPhoneDB, FlyPhoneDB2; INSULIN signaling pathway; high rank; annotation
2. Lgr3: listed by FlyPhoneDB, FlyPhoneDB2; INSULIN signaling pathway; high rank; annotation
3. drl (Inactive tyrosine-protein kinase Drl): listed by FlyPhoneDB, FlyPhoneDB2; other; high rank; annotation
4. Appl (Amyloid-beta-like protein): listed by FlyPhoneDB2; other; low rank; prediction
5. CG10702 (Protein CG10702): listed by FlyPhoneDB2; other; low rank; prediction
6. CG13937: listed by FlyPhoneDB2; other; low rank; prediction

Ligand: Ilp8